Enzyme: 2,2-dialkylglycine decarboxylase (pyruvate)
EC 4.1.1.64
Class: Lyases > Carbon-carbon lyases > Carboxy-lyases
Systematic name: 2,2-dialkylglycine carboxy-lyase (amino-transferring; L-alanine-forming)
Also called: dialkyl amino acid (pyruvate) decarboxylase; alpha-dialkyl amino acid transaminase; 2,2-dialkyl-2-amino acid-pyruvate aminotransferase; L-alanine-alpha-ketobutyrate aminotransferase; dialkylamino-acid decarboxylase (pyruvate); 2,2-dialkylglycine carboxy-lyase (amino-transferring)

Reaction:
2,2-dialkylglycine + pyruvate = dialkyl ketone + CO2 + L-alanine

Reactions in KEGG:
2,2-Dialkylglycine + Pyruvate <=> Dialkyl ketone + CO2 + L-Alanine (R03854)

Substrates:
2,2-dialkylglycine; pyruvate

Products:
dialkyl ketone; CO2; L-alanine

Comment:
A pyridoxal-phosphate protein. Acts on 2-amino-2-methylpropanoate (i.e. 2-methylalanine), 2-amino-2-methylbutanoate and 1-aminocyclopentanecarboxylate.

Orthologs:
2,2-dialkylglycine decarboxylase (pyruvate) (K00596)

History:
EC 4.1.1.64 created 1972

References:
Bailey GB and Dempsey WB. Purification and properties of an alpha-dialkyl amino acid transaminase. Biochemistry 6:1526-1533 (1967)
